Text mining of the figure suggests these Homo sapiens genes: SMAD2, SMAD3, IGF1, FSTL1

Caption: Myostatin expression is seen in patients with heart failure, but there is conflicting data on whether sarcopenia is a promoting or inhibiting factor on myostatin expression. FSTL1 is a known myostatin inhibitor. In ischemic conditions, myostatin may act in opposition to IGF-1 and prevent cardiac muscle hypertrophy and therefore prevent heart failure worsening. However, if overexpressed, acting through Smad2/3 and TAK-1-MKK3/6-p38 pathways it promotes fibroblast activation and differentiation leading to fibrosis, which in turn worsens heart failure; ?: unknown relation
Paper: The Role of Selected Myokines in the Development of Cardiovascular Diseases, and Their Involvement in Developing Heart Failure in Rheumatoid Arthritis Patients. Jakub Kuna, et al. Int J Mol Sci. 2025 Sep;26(17). PMC12428051, F7
Pathway figure: Myostatin expression is seen in patients with heart failure, but there is conflicting data on whether sarcopenia is a promoting or inhibiting factor on myostatin expression
